Data on one enzyme class from the literature (BRENDA) (part 3 of 7)

Substrates and products (continued):
- H2 + oxidized methyl viologen -> H+ + reduced methyl viologen; Tetraselmis sp. KSN-2002, Tetraselmis sp. KSN-2002 NCIM 1605, Hydrogenophaga sp., Hydrogenophaga sp. AH-24, Thermoanaerobacterium saccharolyticum, Aeropyrum camini, Aeropyrum camini SY1 / ATCC BAA-758 / DSM 16960 / JCM 2091, Chlamydomonas reinhardtii, Methanothermococcus thermolithotrophicus, Methanocaldococcus jannaschii, Methanococcus maripaludis, Methanotorris igneus [Bhosale 2007, Yoon 2009, Shaw 2009, Nishimura 2009, Kuchenreuther 2009, Hei 1994]
- H2 + oxidized methyl viologen -> reduced methyl viologen + H+; Dehalococcoides mccartyi, Desulfovibrio vulgaris, Desulfomicrobium norvegicum, Solidesulfovibrio fructosivorans, Allochromatium vinosum, Acidianus ambivalens, Klebsiella aerogenes [Nijenhuis 2005, Chardin 2003, Jones 2003, Dementin 2004, DeLacey 2003, Laska 2003, Ren 2005]
- H2 + oxidized methyl viologen <=> H+ + reduced methyl viologen; Escherichia coli [Maeda 2007]
- H2 + oxidized methyl viologen <=> reduced methyl viologen; Trichormus variabilis [Serebryakova 1996]
- H2 + oxidized methyl viologen <=> reduced methyl viologen + H+; Enterobacter cloacae, Enterobacter cloacae IIT-BT 08, Lamprobacter modestohalophilus [Mishra 2004, Zadvorny 2004]
- H2 + oxidized methylene blue -> H+ + reduced methylene blue; Hydrogenophaga sp., Hydrogenophaga sp. AH-24, Cupriavidus necator H16, Hydrogenimonas thermophila, Hydrogenimonas thermophila EPI-55-1%T [Yoon 2009, Ludwig 2009, Nishimura 2010]
- H2 + oxidized methylene blue -> reduced methylene blue + H+; Acidithiobacillus ferrooxidans [Schroeder 2007]
- H2 + oxidized methylene blue <=> reduced methylene blue; Azotobacter vinelandii, Hydrogenophaga sp., Hydrogenophaga sp. AH-24 [Seefeldt 1989, Yoon 2009]
- H2 + oxidized methylene blue <=> reduced methylene blue + H+; Hydrogenophaga sp., Hydrogenophaga sp. AH-24 [Yoon 2009]
- H2 + oxidized metranidazole -> H+ + reduced metranidazol; Thermotoga maritima [Pan 2003]
- H2 + oxidized phenazine methosulfate -> reduced phenazine methosulfate + H+; Dehalococcoides mccartyi [Nijenhuis 2005]
- H2 + oxidized sodium hydrosulfite -> H+ + reduced sodium hydrosulfite; Hydrogenimonas thermophila, Hydrogenimonas thermophila EPI-55-1%T [Nishimura 2010]
- H2 + phenazine methosulfate -> H+ + reduced phenazine methosulfate (best electron acceptor); Hydrogenimonas thermophila [Nishimura 2010]
- H2 + S -> H2S; Pyrococcus furiosus [Ma 2000]
- reduced ferredoxin <=> H2 + oxidized ferredoxin; Methanosarcina barkeri, Methanosarcina barkeri Fusaro / DSM 804 [Meuer 1999]

Cofactors:
- iron-guanylylpyridinol; Methanocaldococcus jannaschii [Hiromoto 2009]
- 4Fe-4S-center (contains two [4Fe-4S] clusters); Anabaena sp., Trichodesmium erythraeum, Crocosphaera watsonii, Lyngbya aestuarii, Nostoc sp., Gloeothece sp., Cronbergia siamensis SAG 11.82 [Ghirardi 2007]
- [2Fe-2S]-center; Pyrococcus furiosus [Chandrayan 2015]
- [3Fe-4S]-center (the enzyme contains three FeS clusters: a distal [4Fe-4S]2+/1+ center, a medial [3Fe-4S]1+/0 center and a proximal [4Fe-3S]5+/4+ center. The main reason for O2 tolerance is the presence of a special [4Fe-3S] cluster in the proximal position relative to the active site, which discharges a second electron when O2 attacks); Escherichia coli [Zhang 2020]
- [4Fe-3S]-center (the enzyme contains three FeS clusters: a distal [4Fe-4S]2+/1+ center, a medial [3Fe-4S]1+/0 center and a proximal [4Fe-3S]5+/4+ center); Escherichia coli [Zhang 2020]
- [4Fe-4S]-center; Pyrococcus furiosus [Chandrayan 2015]
- [4Fe-4S]-center (the enzyme contains three FeS clusters: a distal [4Fe-4S]2+/1+ center, a medial [3Fe-4S]1+/0 center and a proximal [4Fe-3S]5+/4+ center); Escherichia coli [Zhang 2020]
- FAD; Pyrococcus furiosus [Chandrayan 2015]
- FAD (0.83 mol FAD per enzyme); Pyrococcus furiosus [Ma 2000]
- Fe-S center (the enzyme contains three FeS clusters: a distal [4Fe-4S]2+/1+ center, a medial [3Fe-4S]1+/0 center and a proximal [4Fe-3S]5+/4+ center); Escherichia coli [Zhang 2020]
- FMN; Trichormus variabilis [Serebryakova 1996]
- heme b (involved in electron transport); Wolinella succinogenes [Gross 2004]
- iron-sulfur center; Escherichia coli [Pinske 2015]
- iron-sulfur centre (contains a mononuclear iron coordinated by the sulfur of cysteine 176, the iron center is the catalytically active constituent of an iron guanylyl pyridone cofactor); Methanocaldococcus jannaschii [Shima 2008]
- iron-sulfur centre (contains one [2Fe-2S] and three [4Fe-4S] clusters); Clostridium acetobutylicum [Hambourger 2008]
- iron-sulfur centre (data from crystal structure); Cupriavidus necator [Fritsch 2011]
- NAD+; Solidesulfovibrio fructosivorans [Lill 2009]

Metals and ions:
- no increase in the hydrogenase activity is observed in response to ferric sulfate, ferric citrate, ferric ammonium citrate, and ferric nitrate; Alteromonas macleodii [Vargas 2011]
- CN- (contains two CN- molecules at the active site); Escherichia coli [Maeda 2007]
- CN- (the auxiliary proteins HoxL and HoxV assist in assembly of the Fe(CN-)2CO moiety); Cupriavidus necator H16 [Ludwig 2009]
- CN- (the catalytic center is equipped with 1.8 CN- per protein molecule); Cupriavidus necator H16 [Saggu 2009]
- CO (the auxiliary proteins HoxL and HoxV assist in assembly of the Fe(CN-)2CO moiety); Cupriavidus necator H16 [Ludwig 2009]
- CO (the catalytic center is equipped with one CO); Cupriavidus necator H16 [Saggu 2009]
- Fe; Megalodesulfovibrio gigas [Fontecilla-Camps 1997]
- Fe (0.134 mmol Fe per g protein); Acidianus ambivalens [Laska 2003]
- Fe (10.6 atoms per mol enzyme); Desulfovibrio vulgaris [Hatchikian 1995]
- Fe (10.9 mol per tetramer, 3Fe-4S cluster); Hydrogenobacter thermophilus [Ishii 2000]
- Fe (11 atoms per mol enzyme); Desulfovibrio multispirans [Czechowski 1984]
- Fe (11.3 mol per mol of enzyme); Methanosarcina barkeri [Meuer 1999]
- Fe (12.2 mol per mol enzyme, iron-sulfur protein); Escherichia coli [Sawers 1986]
- Fe (14 atoms per molecule, 2 4Fe-4S clusters); Desulfovibrio desulfuricans [Hatchikian 1992]
- Fe (21 atoms per mol enzyme, 5 4Fe-4S cluster and 1 2Fe-2S cluster); Pyrococcus furiosus [Ma 2000]
- Fe (31 g iron per 185 g enzyme); Pyrococcus furiosus [Bryant 1989]
- Fe (3Fe-xS and 4Fe-4S clusters); Desulfovibrio desulfuricans [Fernandez 1986]
- Fe (4Fe-4S and 2Fe-2S clusters); Trichormus variabilis [Serebryakova 1996]
- Fe (4Fe-4S cluster); Cupriavidus necator [Bernhard 2001]
- Fe (4Fe-4S clusters); Clostridium pasteurianum, Desulfovibrio desulfuricans [Nicolet 2000]
- Fe (7-8 atoms per mol enzyme, 3Fe-4S cluster); Thermodesulfobacterium thermophilum [Fauque 1992]
- Fe (7.3 mol per enzyme); Afipia carboxidovorans [Santiago 1997]
- Fe (Fe-hydrogenase); Enterobacter cloacae [Mishra 2004]
- Fe (FeNi-hydrogenase); Wolinella succinogenes [Gross 2004]
- Fe (HydADELTAEFG binds a [4Fe-4S] cluster); Chlamydomonas reinhardtii [Mulder 2009]
- Fe (Ni-Fe active site. Presence of eight Fe-S clusters, three [2Fe-2S] clusters and five [4Fe-4S] clusters); Allochromatium vinosum [Long 2007]
- Fe (NiFe-hydrogenase); Megalodesulfovibrio gigas, Allochromatium vinosum [Rodrigues 2003, Lamle 2005]
- Fe ([FeFe]-hydrogenase.The H cluster (hydrogen-activating cluster) contains a di-iron centre ([2Fe]H subcluster, a (L)(CO)(CN)Fe(mu-RS2)(mu-CO)Fe (CysS)(CO)(CN) group) covalently attached to a cubane iron-sulphur cluster ([4Fe-4S]H subcluster). The added redox equivalent not only affects the [4Fe-4S]H subcluster, but also the di-iron centre); Desulfovibrio desulfuricans [Roseboom 2006]
- Fe ([FeS] cluster); Thermotoga maritima [Pilet 2009]
- Fe ([NiFeSe]-hydrogenase, absence of a [3Fe-4S] cluster); Desulfomicrobium baculatum [Parkin 2008]
- Fe ([NiFe] hydrogenase); Desulfovibrio vulgaris [Ogata 2005]
- Fe (contains Fe-s clusters); Allochromatium vinosum [George 2004]
- Fe (contains FeNi-center); Solidesulfovibrio fructosivorans [Dementin 2004]
- Fe (contains Ni-Fe bimetallic center as active site); Solidesulfovibrio fructosivorans [DeLacey 2003]
- Fe (contains bimetallic center in active site); Allochromatium vinosum [George 2004]
- Fe (contains several [4Fe-4S] clusters); Desulfovibrio vulgaris, Desulfomicrobium norvegicum, Solidesulfovibrio fructosivorans [Chardin 2003]
- Fe (contains several [4Fe-S] and [2Fe-2S] cluster); Thermotoga maritima [Pan 2003]
- Fe (enzyme contains Ni-Fe center and Fe-S clusters); Allochromatium vinosum [Jones 2003]
- Fe (has Fe-S clusters, contains 10 g atoms of Fe per mol of protein); Tetraselmis sp. KSN-2002 [Bhosale 2007]
- Fe (hydrogen bonding affects the [NiFe] active site); Desulfovibrio vulgaris [Agrawal 2006]
- Fe (iron azadithiolate phosphine-substituted complex and its protonated species featuring the NH proton and/or bridging Fe hydride, [Fe2(micro-S(CH2)2NnPr(H)m(CH2)2S)(micro-H)n(CO)4(PMe3)2]2 (2m+2n)+, mimic the active site of Fe-only hydrogenase. The ability to accept protons for the aza nitrogen and the Fe sites is essential for the enzymatic H2 production at the mild potential); synthetic construct [Chiang 2009]
- Fe (iron center octahedrally coordinated by one dithiothreitol-sulfur and one dithiothreitol-oxygen, two CO, the nitrogen of 2-pyridinol and the 6-formylmethyl group of 2-pyridinol in an acyliron ligation); Methanocaldococcus jannaschii [Hiromoto 2009]
- Fe (iron-sulfur cluster as well as 4Fe-4S-ferredoxin-type cluster); Clostridium pasteurianum, Megasphaera elsdenii, Desulfovibrio vulgaris [Adams 1987, Adams 1986]
- Fe (is composed of a small subunit, capable in coordinating one [3Fe4S] and two [4Fe4S] clusters); Cupriavidus necator H16 [Saggu 2009]
- Fe (lacks the ferredoxin-like clusters, but contains the H-cluster [Fe4S4] component); Chlamydomonas reinhardtii [Pilet 2009]
- Fe (membrane-bound [NiFe]-hydrogenase exhibits prominent electron paramagnetic resonance signals originating from [3Fe4S]1 and [4Fe4S]1 clusters); Hydrogenophaga sp. [Yoon 2009]
- Fe (protonation can take place in a terminal fashion at a single Fe or by bridging between two iron centres, protonation of a model of the subsite of [FeFe]-hydrogenase, [Fe2(m-pdt)(CO)4(PMe3)2], occurs via a two-step mechanism); synthetic construct [Wright 2009]
- Fe (protonation of diiron dithiolato complexes can occur at a single Fe site, even for symmetrical (FeI)2 compounds. The terminal hydride [HFe2(S2C3H6)(CO)2(dppv)2]+ catalyzes proton reduction at potentials 200 mV milder than the isomeric bridging hydride, thereby establishing a thermodynamic advantage for catalysis operating via terminal hydride); synthetic construct [Barton 2008]
- Fe (specific protein-protein interactions of maturation proteins may be required during [FeFe] cluster synthesis and/or insertion. Maturation proteins HydE and HydG interact with the [FeFe] hydrogenase large subunit HydA, which binds the H-cluster. Neither HydE nor HydG interact with the [FeFe] hydrogenase small subunit, HydB. No interaction of HydF, which catalyzes an energy-dependent step during H-cluster assembly or insertion, with either HydA or HydB); Desulfovibrio vulgaris [Mansure 2008]
- Fe (the Fe(CO)2(Pi-Pr3) site is rotated in solution, driven by steric factors. Fe atom featuring a vacant apical coordination position is an electrophilic Fe(I) center. One-electron oxidation of [Fe2(S2C2H4)(CN)(CO)3(dppv)]- results in 2e oxidation of 0.5 equiv to give the micro-cyano derivative [FeI2(S2C2H4)(CO)3(dppv)](micro-CN)[FeII2(S2C2H4)(micro-CO)(CO)2(CN)(dppv)]); synthetic construct [Justice 2008]
- Fe (the Hred form is assigned as a mixture of an Fe(I)Fe(I) form with an open site on the distal iron center and either a Fe(I)Fe(I) form in which the distal cyanide is protonated or a Fe(II)Fe(II) form with a bridging hydride ligand. The Hox form is assigned as a valence-localized Fe(I)Fe(II) redox level with an open site at the distal iron. The Hox air form is assigned as an Fe(II)Fe(II) redox level with OH- or OOH- bound to the distal iron center that may or may not have an oxygen atom bound to one of the sulfur atoms of the dithiolate linker); Desulfovibrio vulgaris, Desulfovibrio vulgaris str. Hildenborough [Tye 2008]
- Fe (the HydA1 H-cluster consists of a [4Fe4S] cluster and a diiron site, 2FeH); Chlamydomonas reinhardtii [Stripp 2009]
- Fe (the auxiliary proteins HoxL and HoxV assist in assembly of the Fe(CN-)2CO moiety); Cupriavidus necator H16 [Ludwig 2009]
- Fe (the electron acceptor interacts only with the [FeS]distal cluster in the hydrogenase, and accordingly the autocatalyst is a hydrogenase form in which the [FeS]distal cluster holds an electron (i.e., at least the [FeS]distal cluster is reduced)); Thiocapsa roseopersicina [Bodo 2009]
- Fe (the large subunit HoxC is purified without its small subunit. Two forms of HoxC are identified. Both forms contain iron but only substoichiometric amounts of nickel. One form is a homodimer of HoxC whereas the second also contains the NiFe site maturation proteins HypC and HypB. Despite the presence of the NiFe active site in some of the proteins, both forms, which lack the FeS clusters normally present in hydrogenases, cannot activate hydrogen. The incomplete insertion of nickel into the NiFe site provides direct evidence that Fe precedes Ni in the course of metal center assembly); Cupriavidus necator [Winter 2005]
- Fe (two ferredoxin-like [Fe4S4] clusters); Desulfovibrio vulgaris [Pilet 2009]
- Fe (uptake [NiFe] hydrogenase); Acidithiobacillus ferrooxidans [Schroeder 2007]
- Fe FeFe-hydrogenase; Chlamydomonas reinhardtii [Posewitz 2005]
- Fe2+ (1 mM increases hydrogenase activity 4fold, is not sufficient to increase hydrogenase activities without S-adenosyl methionine and the standard 20 L-amino acids); Chlamydomonas reinhardtii [Kuchenreuther 2009]
- Fe2+ (contains a Fe2+-binding site); Escherichia coli [Maeda 2008]
- Fe2+ (essential element for the assembly and maturation, the addition of Fe-EDTA (0.05 mM) does not affect the level of hydrogenase activity); Alteromonas macleodii [Vargas 2011]
- Fe2+ (the active site has a characteristic bis(micro-thiolato)NiFe unit, where the Ni atom and the Fe atom are bridged by an undetermined oxygen-bearing ligand. This ligand probably derives from the aqueous solvent and is therefore most likely to be H2O, OH- or O2-. A NiFe complex is not able to activate H2 when coordinated with an CH3CN ligand, thus a highly labile ligand that is simultaneously able to act as a Lewis base for the heterolytic activation of H2 is crucial to the action of H2ase. The CH3CN-coordinated Ni(II)Fe(II) complex is unstable in the presence of water and decomposed to the Ni(II) complex and the Fe(II) complex via the Fe-S bond cleavage in water. In order to synthesise H2O-coordinated NiFe complexes in aqueous media, the Lewis acidity of the Fe centre must be increased to form strong Fe-S bonds. Thus, organometallic ligands with a back-donating character to form Fe-C bonds are required); Megalodesulfovibrio gigas [Ichikawa 2009]
- Iron (contains 0.23 Fe atoms per molecule of large subunit HyhL); Thermococcus kodakarensis [Sasaki 2012]
- Iron (the enzyme harbors an iron-containing cofactor, in which a lowspin iron is complexed by a pyridone, two CO and a cysteine sulfur, [Fe] hydrogenase apoenzyme is converted completely into [Fe] hydrogenase holoenzyme by mixing the apoenzyme with a 3fold excess of the iron-containing [Fe] hydrogenase cofactor); Methanocaldococcus jannaschii [Vogt 2008]
- Iron (within the catalytic centre one carbonyl and two cyanide ligands are covalently attached to the iron); Cupriavidus necator [Lenz 2007]
- Mo (0.0025 mmol Mo per g protein); Acidianus ambivalens [Laska 2003]
- Ni; Megalodesulfovibrio gigas, Trichormus variabilis [Fontecilla-Camps 1997, Serebryakova 1996]
- Ni (0.0025 mmol Ni per g protein); Acidianus ambivalens [Laska 2003]
- Ni (0.6-0.7 atoms per mol enzyme); Thermodesulfobacterium thermophilum [Fauque 1992]
- Ni (0.725 mol per enzyme); Afipia carboxidovorans [Santiago 1997]
- Ni (0.9 atoms per mol enzyme); Desulfovibrio multispirans, Desulfovibrio vulgaris, Pyrococcus furiosus [Czechowski 1984, Hatchikian 1995, Ma 2000]
- Ni (0.9 mol per mol of enzyme); Methanosarcina barkeri [Meuer 1999]
- Ni (1.06 mol per tetramer); Hydrogenobacter thermophilus [Ishii 2000]
- Ni (31 g nickel per 185 g enzyme); Pyrococcus furiosus [Bryant 1989]
- Ni (FeNi-hydrogenase); Wolinella succinogenes [Gross 2004]
- Ni (Ni-Fe active site); Allochromatium vinosum [Long 2007]
- Ni (NiFe-hydrogenase); Hydrogenibacillus schlegelii, Escherichia coli, Cupriavidus necator, Allochromatium vinosum [Aono 1993, Ballantine 1985, Bernhard 2001, George 2004, Lamle 2005]
- Ni (NiFe-hyrogenase); Megalodesulfovibrio gigas [Rodrigues 2003]
- Ni (Rhizobium leguminosarum biovar viciae symbiotic hydrogenase activity and processing are limited by the level of nickel in agricultural soils); Rhizobium leguminosarum [Ureta 2005]
- Ni ([NiFe] hydrogenase has two different oxidized states, Ni-A (unready, exhibits a lag phase in reductive activation) and Ni-B (ready). Ni-B possesses a monatomic nonprotein bridging ligand at the Ni-Fe active site, whereas Ni-A has a diatomic species); Desulfovibrio vulgaris [Ogata 2005]
- Ni (contains 1 g of atom of Ni per mol of protein); Tetraselmis sp. KSN-2002 [Bhosale 2007]
- Ni (contains FeNi-center); Solidesulfovibrio fructosivorans [Dementin 2004]
- Ni (contains Ni in the catalytic center); Desulfomicrobium norvegicum, Solidesulfovibrio fructosivorans [Chardin 2003]
- Ni (contains Ni-Fe bimetallic center as active site); Solidesulfovibrio fructosivorans [DeLacey 2003]
- Ni (contains bimetallic center in active site); Allochromatium vinosum [George 2004]
- Ni (enzyme contains Ni-Fe center); Allochromatium vinosum [Jones 2003]
- Ni (hydrogen bonding affects the [NiFe] active site); Desulfovibrio vulgaris [Agrawal 2006]
- Ni (uptake [NiFe] hydrogenase); Acidithiobacillus ferrooxidans [Schroeder 2007]
- Ni2+; Solidesulfovibrio fructosivorans [Lill 2009]
- Ni2+ (Ni-Fe active site assembly, nickel is absent in samples of HoxV); Cupriavidus necator H16 [Ludwig 2009]
- Ni2+ ([NiFeSe]-hydrogenase); Desulfomicrobium baculatum [Parkin 2008]
- Ni2+ (accessory protein HypB is necessary for Ni(II) incorporation into the hydrogenase protein. HypB has two metal-binding sites, a high-affinity Ni(II) site that includes ligands from the N-terminal domain and a low-affinity metal site located within the C-terminal GTPase domain); Escherichia coli [Dias 2008]
- Ni2+ (contains a Ni2+-binding site); Escherichia coli [Maeda 2008]
- Ni2+ (essential element for the assembly and maturation, addition of 0.1 mM Ni2+ to the growth medium significantly enhances the hydrogenase activity. Nickel-treatment affects the level of the protein, but not the mRNA); Alteromonas macleodii [Vargas 2011]
- Ni2+ (is composed of a large subunit, harboring the [NiFe] active site); Cupriavidus necator H16 [Saggu 2009]

Enzyme: EC 1.12.99.6: hydrogenase (acceptor).

References:
[Adams 1987] Adams, M.W.W. The mechanisms of hydrogen activation and carbon monoxide binding by hydrogenase I and hydrogenase II of Clostridium pasteurianum (1987), J. Biol. Chem., 262, 15054-15061.
[Adams 1986] Adams, M.W.W.; Johnson, M.K.; Zambrano, I.C.; Mortenson, L.E. On the novel hydrogen-activating iron-sulfur center of the "iron-only" hydrogenases (1986), Biochimie, 68, 35-41.
[Aono 1993] Aono, S.; Kamachi, T.; Okura, I. Characterization and thermostability of a membrane-bound hydrogenase from a thermophilic hydrogen oxidizing bacterium, Bacillus schlegelii (1993), Biosci. Biotechnol. Biochem., 57, 1177-1179.
[Ballantine 1985] Ballantine, S.P.; Boxer, D.H. Nickel-containing hydrogenase isoenzymes from anaerobically grown Escherichia coli K-12 (1985), J. Bacteriol., 163, 454-459.
[Bernhard 2001] Bernhard, M.; Buhrke, T.; Bleijlevens, B.; De Lacey, A.L.; Fernandez, V.M.; Albracht, S.P.J.; Friedrich, B. The H2 sensor of Ralstonia eutropha. Biochemical characteristics, spectroscopic properties, and its interaction with a histidine protein kinase (2001), J. Biol. Chem., 276, 15592-15597.
[Bryant 1989] Bryant, F.O.; Adams, M.W.W. Characterization of hydrogenase from the hyperthermophilic archaebacterium, Pyrococcus furiosus (1989), J. Biol. Chem., 264, 5070-5079.
[Czechowski 1984] Czechowski, M.H.; He, S.H.; Nacro, M.; DerVartanian, D.V.; Peck, H.D., Jr.; LeGall, J. A cytoplasmic nickel-iron hydrogenase with high specific activity from Desulfovibrio multispirans sp. n., a new species of sulfate reducing bacterium (1984), Biochem. Biophys. Res. Commun., 125, 1025-1032.
[Fauque 1992] Fauque, G.; Czechowski, M.; Berlier, Y.M.; Lespinat, P.A.; LeGall, J.; Moura, J.J.G. Partial purification and characterization of the first hydrogenase isolated from a thermophilic sulfate-reducing bacterium (1992), Biochem. Biophys. Res. Commun., 184, 1256-1260.
[Fernandez 1986] Fernandez, V.M.; Rao, K.K.; Fernandez, M.A.; Cammack, R. Activation and deactivation of the membrane-bound hydrogenase from Desulfovibrio desulfuricans, Norway strain (1986), Biochimie, 68, 43-48.
[Fontecilla-Camps 1997] Fontecilla-Camps, J.C.; Frey, M.; Garcin, E.; Hatchikian, C.; Montet, Y.; Piras, C.; Vernede, X.; Volbeda, A. Hydrogenase: a hydrogen-metabolizing enzyme. What do the crystal structures tell us about its mode of action? (1997), Biochimie, 79, 661-666.
[Hatchikian 1995] Hatchikian, E.C.; Forget, N.; Bernadac, A.; Alazard, D.; Ollivier, B. Involvement of a single periplasmic hydrogenase for both hydrogen uptake and production in some Desulfovibrio species (1995), Res. Microbiol., 146, 129-141.
[Ishii 2000] Ishii, M.; Takishita, S.; Iwasaki, T.; Peerapornpisal, Y.; Yoshino, J.I.; Kodama, T.; Igarashi, Y. Purification and characterization of membrane-bound hydrogenase from Hydrogenobacter thermophilus strain TK-6, an obligately autotrophic, thermophilic, hydrogen-oxidizing bacterium (2000), Biosci. Biotechnol. Biochem., 64, 492-502.
[Ma 2000] Ma, K.; Weiss, R.; Adams, M.W.W. Characterization of hydrogenase II from the hyperthermophilic archaeon Pyrococcus furiosus and assessment of its role in sulfur reduction (2000), J. Bacteriol., 182, 1864-1871.
[Hatchikian 1992] Hatchikian, E.C.; Forget, N.; Fernandez, V.M.; Williams, R.; Cammack, R. Further characterization of the [iron]-hydrogenase from Desulfovibrio desulfuricans ATCC 7757 (1992), Eur. J. Biochem., 209, 357-365.
[Meuer 1999] Meuer, J.; Bartoschek, S.; Koch, J.; Kunkel, A.; Hedderich, R. Purification and catalytic properties of Ech hydrogenase from Methanosarcina barkeri (1999), Eur. J. Biochem., 265, 325-335.
[Nicolet 2000] Nicolet, Y.; Lemon, B.J.; Fontecilla-Camps, J.C.; Peters, J.W. A novel FeS cluster in Fe-only hydrogenases (2000), Trends Biochem. Sci., 25, 138-143.
[Seefeldt 1989] Seefeldt, L.C.; Arp, D.J. Oxygen effects on the nickel- and iron-containing hydrogenase from Azotobacter vinelandii (1989), Biochemistry, 28, 1588-1596.
[Serebryakova 1996] Serebryakova, L.T.; Medina, M.; Zorin, N.A.; Gogotov, I.N.; Cammack, R. Reversible hydrogenase of Anabaena variabilis ATCC 29413. Catalytic properties and characterization of redox centers (1996), FEBS Lett., 383, 79-82.
[Sawers 1986] Sawers, R.G.; Boxer, D.H. Purification and properties of membrane-bound hydrogenase isoenzyme 1 from anaerobically grown Escherichia coli K12 (1986), Eur. J. Biochem., 156, 265-275.
[Santiago 1997] Santiago, B.; Meyer, O. Purification and molecular characterization of the H2 uptake membrane-bound NiFe-hydrogenase from the carboxidotrophic bacterium Oligotropha carboxidovorans (1997), J. Bacteriol., 179, 6053-6060.
[Nijenhuis 2005] Nijenhuis, I.; Zinder, S.H. Characterization of hydrogenase and reductive dehalogenase activities of Dehalococcoides ethenogenes strain 195 (2005), Appl. Environ. Microbiol., 71, 1664-1667.
[Chardin 2003] Chardin, B.; Giudici-Orticoni, M.T.; De Luca, G.; Guigliarelli, B.; Bruschi, M. Hydrogenases in sulfate-reducing bacteria function as chromate reductase (2003), Appl. Microbiol. Biotechnol., 63, 315-321.
[Rodrigues 2003] Rodrigues, R.; Valente, F.M.A.; Pereira, I.A.C.; Oliveira, S.; Rodrigues-Pousada, C. A novel membrane-bound Ech [NiFe] hydrogenase in Desulfovibrio gigas (2003), Biochem. Biophys. Res. Commun., 306, 366-375.
[Mishra 2004] Mishra, J.; Khurana, S.; Kumar, N.; Ghosh, A.K.; Das, D. Molecular cloning, characterization, and overexpression of a novel [Fe]-hydrogenase isolated from a high rate of hydrogen producing Enterobacter cloacae IIT-BT 08 (2004), Biochem. Biophys. Res. Commun., 324, 679-685.
[George 2004] George, S.J.; Kurkin, S.; Thorneley, R.N.; Albracht, S.P. Reactions of H2, CO, and O2 with active [NiFe]-hydrogenase from Allochromatium vinosum. A stopped-flow infrared study (2004), Biochemistry, 43, 6808-6819.
[Zadvorny 2004] Zadvorny, O.A.; Zorin, N.A.; Gogotov, I.N.; Gorlenko, V.M. Properties of stable hydrogenase from the purple sulfur bacterium Lamprobacter modestohalophilus (2004), Biochemistry, 69, 164-169.
[Jones 2003] Jones, A.K.; Lamle, S.E.; Pershad, H.R.; Vincent, K.A.; Albracht, S.P.; Armstrong, F.A. Enzyme electrokinetics: electrochemical studies of the anaerobic interconversions between active and inactive states of Allochromatium vinosum [NiFe]-hydrogenase (2003), J. Am. Chem. Soc., 125, 8505-8514.
[Lamle 2005] Lamle, S.E.; Albracht, S.P.; Armstrong, F.A. The mechanism of activation of a [NiFe]-hydrogenase by electrons, hydrogen, and carbon monoxide (2005), J. Am. Chem. Soc., 127, 6595-6604.
[Dementin 2004] Dementin, S.; Burlat, B.; De Lacey, A.L.; Pardo, A.; Adryanczyk-Perrier, G.; Guigliarelli, B.; Fernandez, V.M.; Rousset, M. A Glutamate is the essential proton transfer gate during the catalytic cycle of the [NiFe] hydrogenase (2004), J. Biol. Chem., 279, 10508-10513.
[Gross 2004] Gross, R.; Pisa, R.; Sanger, M.; Lancaster, C.R.; Simon, J. Characterization of the menaquinone reduction site in the diheme cytochrome b membrane anchor of Wolinella succinogenes NiFe-hydrogenase (2004), J. Biol. Chem., 279, 274-281.
[DeLacey 2003] DeLacey, A.L.; Fernandez, V.M.; Rousset, M.; Cavazza, C.; Hatchikian, E.C. Spectroscopic and kinetic characterization of active site mutants of Desulfovibrio fructosovoransNi-Fe hydrogenase (2003), J. Biol. Inorg. Chem., 8, 129-134.
[Pan 2003] Pan, G.; Menon, A.L.; Adams, M.W. Characterization of a [2Fe-2S] protein encoded in the iron-hydrogenase operon of Thermotoga maritima (2003), J. Biol. Inorg. Chem., 8, 469-474.
[Laska 2003] Laska, S.; Lottspeich, F.; Kletzin, A. Membrane-bound hydrogenase and sulfur reductase of the hyperthermophilic and acidophilic archaeon Acidianus ambivalens (2003), Microbiology, 149, 2357-2371.
[Ureta 2005] Ureta, A.C.; Imperial, J.; Ruiz-Argueeso, T.; Palacios, J.M. Rhizobium leguminosarum biovar viciae symbiotic hydrogenase activity and processing are limited by the level of nickel in agricultural soils (2005), Appl. Environ. Microbiol., 71, 7603-7606.
[Posewitz 2005] Posewitz, M.C.; King, P.W.; Smolinski, S.L.; Smith, R.D.; Ginley, A.R.; Ghirardi, M.L.; Seibert, M. Identification of genes required for hydrogenase activity in Chlamydomonas reinhardtii (2005), Biochem. Soc. Trans., 33, 102-104.
[Ren 2005] Ren, Y.; Xing, X.H.; Zhang, C.; Gou, Z. A simplified method for assay of hydrogenase activities of H2 evolution and uptake in Enterobacter aerogenes (2005), Biotechnol. Lett., 27, 1029-1033.
[Winter 2005] Winter, G.; Buhrke, T.; Lenz, O.; Jones, A.K.; Forgber, M.; Friedrich, B. A model system for [NiFe] hydrogenase maturation studies: Purification of an active site-containing hydrogenase large subunit without small subunit (2005), FEBS Lett., 579, 4292-4296.
[Roseboom 2006] Roseboom, W.; de Lacey, A.L.; Fernandez, V.M.; Hatchikian, E.C.; Albracht, S.P. The active site of the [FeFe]-hydrogenase from Desulfovibrio desulfuricans. II. Redox properties, light sensitivity and CO-ligand exchange as observed by infrared spectroscopy (2006), J. Biol. Inorg. Chem., 11, 102-118.
[Schroeder 2007] Schroeder, O.; Bleijlevens, B.; de Jongh, T.E.; Chen, Z.; Li, T.; Fischer, J.; Foerster, J.; Friedrich, C.G.; Bagley, K.A.; Albracht, S.P.; Lubitz, W. Characterization of a cyanobacterial-like uptake [NiFe] hydrogenase: EPR and FTIR spectroscopic studies of the enzyme from Acidithiobacillus ferrooxidans (2007), J. Biol. Inorg. Chem., 12, 212-233.
[Long 2007] Long, M.; Liu, J.; Chen, Z.; Bleijlevens, B.; Roseboom, W.; Albracht, S.P. Characterization of a HoxEFUYH type of [NiFe] hydrogenase from Allochromatium vinosum and some EPR and IR properties of the hydrogenase module (2007), J. Biol. Inorg. Chem., 12, 62-78.
[Agrawal 2006] Agrawal, A.G.; van Gastel, M.; Gaertner, W.; Lubitz, W. Hydrogen bonding affects the [NiFe] active site of Desulfovibrio vulgaris Miyazaki F hydrogenase: a hyperfine sublevel correlation spectroscopy and density functional theory study (2006), J. Phys. Chem. B, 110, 8142-8150.
[Ogata 2005] Ogata, H.; Hirota, S.; Nakahara, A.; Komori, H.; Shibata, N.; Kato, T.; Kano, K.; Higuchi, Y. Activation process of [NiFe] hydrogenase elucidated by high-resolution X-Ray analyses: conversion of the ready to the unready state (2005), Structure, 13, 1635-1642.
[Ghirardi 2007] Ghirardi, M.L.; Posewitz, M.C.; Maness, P.; Dubini, A.; Yu, J.; Seibert, M. Hydrogenases and hydrogen photoproduction in oxygenic photosynthetic organisms (2007), Annu. Rev. Plant Biol., 58, 71-91.
[Maeda 2007] Maeda, T.; Sanchez-Torres, V.; Wood, T.K. Escherichia coli hydrogenase 3 is a reversible enzyme possessing hydrogen uptake and synthesis activities (2007), Appl. Microbiol. Biotechnol., 76, 1035-1042.
[Maeda 2008] Maeda, T.; Sanchez-Torres, V.; Wood, T.K. Protein engineering of hydrogenase 3 to enhance hydrogen production (2008), Appl. Microbiol. Biotechnol., 79, 77-86.
[Lenz 2007] Lenz, O.; Zebger, I.; Hamann, J.; Hildebrandt, P.; Friedrich, B. Carbamoylphosphate serves as the source of CN(-), but not of the intrinsic CO in the active site of the regulatory [NiFe]-hydrogenase from Ralstonia eutropha (2007), FEBS Lett., 581, 3322-3326.
[Hambourger 2008] Hambourger, M.; Gervaldo, M.; Svedruzic, D.; King, P.W.; Gust, D.; Ghirardi, M.; Moore, A.L.; Moore, T.A. [FeFe]-hydrogenase-catalyzed H2 production in a photoelectrochemical biofuel cell (2008), J. Am. Chem. Soc., 130, 2015-2022.
[Vogt 2008] Vogt, S.; Lyon, E.J.; Shima, S.; Thauer, R.K. The exchange activities of [Fe] hydrogenase (iron-sulfur-cluster-free hydrogenase) from methanogenic archaea in comparison with the exchange activities of [FeFe] and [NiFe] hydrogenases (2008), J. Biol. Inorg. Chem., 13, 97-106.
[Bhosale 2007] Bhosale, S.H.; Pant, A.; Khan, M.I. Purification and characterization of putative alkaline [Ni-Fe] hydrogenase from unicellular marine green alga, Tetraselmis kochinensis NCIM 1605 (2007), Microbiol. Res., 164, 131-137.
[Shima 2008] Shima, S.; Pilak, O.; Vogt, S.; Schick, M.; Stagni, M.S.; Meyer-Klaucke, W.; Warkentin, E.; Thauer, R.K.; Ermler, U. The crystal structure of [Fe]-hydrogenase reveals the geometry of the active site (2008), Science, 321, 572-575.
[Dias 2008] Dias, A.V.; Mulvihill, C.M.; Leach, M.R.; Pickering, I.J.; George, G.N.; Zamble, D.B. Structural and biological analysis of the metal sites of Escherichia coli hydrogenase accessory protein HypB (2008), Biochemistry, 47, 11981-11991.
[Lill 2009] Lill, S.O.; Siegbahn, P.E. An autocatalytic mechanism for NiFe-hydrogenase: reduction to Ni(I) followed by oxidative addition (2009), Biochemistry, 48, 1056-1066.
[Stripp 2009] Stripp, S.; Sanganas, O.; Happe, T.; Haumann, M. The structure of the active site H-cluster of [FeFe] hydrogenase from the green alga Chlamydomonas reinhardtii studied by X-ray absorption spectroscopy (2009), Biochemistry, 48, 5042-5049.
[Mulder 2009] Mulder, D.W.; Ortillo, D.O.; Gardenghi, D.J.; Naumov, A.V.; Ruebush, S.S.; Szilagyi, R.K.; Huynh, B.; Broderick, J.B.; Peters, J.W. Activation of HydA(DeltaEFG) requires a preformed [4Fe-4S] cluster (2009), Biochemistry, 48, 6240-6248.
[Bodo 2009] Bodo, G.; Branca, R.M.; Toth, A.; Horvath, D.; Bagyinka, C. Concentration-dependent front velocity of the autocatalytic hydrogenase reaction (2009), Biophys. J., 96, 4976-4983.
[Mansure 2008] Mansure, J.J.; Hallenbeck, P.C. Desulfovibrio vulgaris Hildenborough HydE and HydG interact with the HydA subunit of the [FeFe] hydrogenase (2008), Biotechnol. Lett., 30, 1765-1769.
[Wright 2009] Wright, J.A.; Pickett, C.J. Protonation of a subsite analogue of [FeFe]-hydrogenase: mechanism of a deceptively simple reaction revealed by time-resolved IR spectroscopy (2009), Chem. Commun. (Camb. ), 38, 5719-5721.
[Ichikawa 2009] Ichikawa, K.; Matsumoto, T.; Ogo, S. Critical aspects of [NiFe]hydrogenase ligand composition (2009), Dalton Trans., 22, 4304-4309.
[Pilet 2009] Pilet, E.; Nicolet, Y.; Mathevon, C.; Douki, T.; Fontecilla-Camps, J.C.; Fontecave, M. The role of the maturase HydG in [FeFe]-hydrogenase active site synthesis and assembly (2009), FEBS Lett., 583, 506-511.
[Hiromoto 2009] Hiromoto, T.; Ataka, K.; Pilak, O.; Vogt, S.; Stagni, M.S.; Meyer-Klaucke, W.; Warkentin, E.; Thauer, R.K.; Shima, S.; Ermler, U. The crystal structure of C176A mutated [Fe]-hydrogenase suggests an acyl-iron ligation in the active site iron complex (2009), FEBS Lett., 583, 585-590.
[Yoon 2009] Yoon, K.S.; Sakai, Y.; Tsukada, N.; Fujisawa, K.; Nishihara, H. Purification and biochemical characterization of a membrane-bound [NiFe]-hydrogenase from a hydrogen-oxidizing, lithotrophic bacterium, Hydrogenophaga sp. AH-24 (2009), FEMS Microbiol. Lett., 290, 114-120.
[Barton 2008] Barton, B.E.; Rauchfuss, T.B. Terminal hydride in [FeFe]-hydrogenase model has lower potential for H2 production than the isomeric bridging hydride (2008), Inorg. Chem., 47, 2261-2263.
[Tye 2008] Tye, J.W.; Darensbourg, M.Y.; Hall, M.B. Refining the active site structure of iron-iron hydrogenase using computational infrared spectroscopy (2008), Inorg. Chem., 47, 2380-2388.
[Justice 2008] Justice, A.K.; De Gioia, L.; Nilges, M.J.; Rauchfuss, T.B.; Wilson, S.R.; Zampella, G. Redox and structural properties of mixed-valence models for the active site of the [FeFe]-hydrogenase: progress and challenges (2008), Inorg. Chem., 47, 7405-7414.
[Chiang 2009] Chiang, M.H.; Liu, Y.C.; Yang, S.T.; Lee, G.H. Biomimetic model featuring the NH proton and bridging hydride related to a proposed intermediate in enzymatic H(2) production by Fe-only hydrogenase (2009), Inorg. Chem., 48, 7604-7612.
[Parkin 2008] Parkin, A.; Goldet, G.; Cavazza, C.; Fontecilla-Camps, J.C.; Armstrong, F.A. The difference a Se makes? Oxygen-tolerant hydrogen production by the [NiFeSe]-hydrogenase from Desulfomicrobium baculatum (2008), J. Am. Chem. Soc., 130, 13410-13416.
[Shaw 2009] Shaw, A.J.; Hogsett, D.A.; Lynd, L.R. Identification of the [FeFe]-hydrogenase responsible for hydrogen generation in Thermoanaerobacterium saccharolyticum and demonstration of increased ethanol yield via hydrogenase knockout (2009), J. Bacteriol., 191, 6457-6464.
[Saggu 2009] Saggu, M.; Zebger, I.; Ludwig, M.; Lenz, O.; Friedrich, B.; Hildebrandt, P.; Lendzian, F. Spectroscopic insights into the oxygen-tolerant membrane-associated [NiFe] hydrogenase of Ralstonia eutropha H16 (2009), J. Biol. Chem., 284, 16264-16276.
[Ludwig 2009] Ludwig, M.; Schubert, T.; Zebger, I.; Wisitruangsakul, N.; Saggu, M.; Strack, A.; Lenz, O.; Hildebrandt, P.; Friedrich, B. Concerted action of two novel auxiliary proteins in assembly of the active site in a membrane-bound [NiFe] hydrogenase (2009), J. Biol. Chem., 284, 2159-2168.
[Nishimura 2009] Nishimura, H.; Sako, Y. Purification and characterization of the oxygen-thermostable hydrogenase from the aerobic hyperthermophilic archaeon Aeropyrum camini (2009), J. Biosci. Bioeng., 108, 299-303.
[Kuchenreuther 2009] Kuchenreuther, J.M.; Stapleton, J.A.; Swartz, J.R. Tyrosine, cysteine, and S-adenosyl methionine stimulate in vitro [FeFe] hydrogenase activation (2009), PLoS ONE, 4, e7565.
[Vargas 2011] Vargas, W.A.; Weyman, P.D.; Tong, Y.; Smith, H.O.; Xu, Q. A [NiFe]-hydrogenase from Alteromonas macleodii with unusual stability in the presence of oxygen and high temperature (2011), Appl. Environ. Microbiol., 77, 1990-1998.
[Nishimura 2010] Nishimura, H.; Kitano, Y.; Inoue, T.; Nomura, K.; Sako, Y. Purification and characterization of membrane-associated hydrogenase from the deep-sea epsilonproteobacterium Hydrogenimonas thermophila (2010), Biosci. Biotechnol. Biochem., 74, 1624-1630.
[Sasaki 2012] Sasaki, D.; Watanabe, S.; Kanai, T.; Atomi, H.; Imanaka, T.; Miki, K. Characterization and in vitro interaction study of a [NiFe] hydrogenase large subunit from the hyperthermophilic archaeon Thermococcus kodakarensis KOD1 (2012), Biochem. Biophys. Res. Commun., 417, 192-196.
[Fritsch 2011] Fritsch, J.; Scheerer, P.; Frielingsdorf, S.; Kroschinsky, S.; Friedrich, B.; Lenz, O.; Spahn, C. The crystal structure of an oxygen-tolerant hydrogenase uncovers a novel iron-sulphur centre (2011), Nature, 479, 249-253.
[Hei 1994] Hei, D.J.; Clark, D.S. Pressure stabilization of proteins from extreme thermophiles (1994), Appl. Environ. Microbiol., 60, 932-939.
[Pinske 2015] Pinske, C.; Jaroschinsky, M.; Linek, S.; Kelly, C.L.; Sargent, F.; Sawers, R.G. Physiology and bioenergetics of [NiFe]-hydrogenase 2-catalyzed H2-consuming and H2-producing reactions in Escherichia coli (2015), J. Bacteriol., 197, 296-306 .
[Chandrayan 2015] Chandrayan, S.K.; Wu, C.H.; McTernan, P.M.; Adams, M.W. High yield purification of a tagged cytoplasmic [NiFe]-hydrogenase and a catalytically-active nickel-free intermediate form (2015), Protein Expr. Purif., 107, 90-94 .
[Zhang 2020] Zhang, L.; Morello, G.; Carr, S.B.; Armstrong, F.A. Aerobic photocatalytic H2 production by a [NiFe] hydrogenase engineered to place a silver nanocluster in the electron relay (2020), J. Am. Chem. Soc., 142, 12699-12707 .